A biochemical reaction

Equation:
G00005 + GDP-D-mannose <=> G10526 + GDP

Pathways:
  N-Glycan biosynthesis (map00510)
  Various types of N-glycan biosynthesis (map00513)
  Metabolic pathways (map01100)

Modules:
  N-glycan precursor biosynthesis (M00055)

This reaction is GDP-mannose:glycolipid 1,2-alpha-D-mannosyltransferase.
KEGG reaction R06127

Enzymes:
  GDP-Man:Man3GlcNAc2-PP-dolichol alpha-1,2-mannosyltransferase (EC 2.4.1.131)

Orthologs:
  alpha-1,2-mannosyltransferase (ALG11, K03844): human ALG11; budding yeast ALG11; Arabidopsis LEW3

Cross-references:
  RHEA: 29526
